MYB (Homo sapiens): relations recorded in PhosphoSitePlus

MYB has its phosphorylation controlled by CSNK2A1 [PMID 7735324, 11313925, 11522824, 23749302]; MAPK3 [PMID 8960373, 19651622, 22115753, 23186163, 23749302, 24719451 and 3 more].